TCGA08_p53
Signed pathway graph from NCI-PID. Organism: Homo sapiens.

- Activated Oncogenes promotes (+) CDKN2A
- CDKN2A inhibits (-) MDM2
- MDM2 inhibits (-) TP53
- MDM4 inhibits (-) TP53
- TP53 promotes (+) Apoptosis (process); Senescence (process)

Genes (4): CDKN2A, MDM2, MDM4, TP53